Vmn1r19 (MGI:MGI:2159463)
Organism: Mus musculus
Type: Gene Ontology causal activity model

Annotated activities:
- Vmn1r19 acts causally upstream of or within response to pheromone [PMID 11802169]
- Vmn1r19 has pheromone binding [PMID 11802169]
- Vmn1r19 has pheromone receptor activity [PMID 11802169]
Other statements:
- Vmn1r19 (located in plasma membrane) [PMID 11802169]